MNXR135350: (S)-3-Hydroxycapryloyl-CoA 3-epimerase

Reaction: (S)-3-Hydroxycapryloyl-CoA (MNXM13765) = (3R)-hydroxyoctanoyl-CoA (MNXM31570)
Not balanced or not checked.
EC numbers: 5.1.2.3 (3-hydroxybutyryl-CoA epimerase)

The same reaction in each source database:
- ModelSEED rxn06778 ((S)-3-Hydroxycapryloyl-CoA 3-epimerase): (S)-3-Hydroxycapryloyl-CoA = (R)-3-Hydroxycapryloyl-CoA
